Double-negative thymocytes
Organism: Homo sapiens
Source: CellTypist, cell type

Members (11):
- CD7, CD99, FXYD2, GALNT2, HES1, IGLL1, MFAP4, MZB1, PDLIM1, PTCRA, SELL